microRNA: rno-miR-34a-5p
Species: Rattus norvegicus
Database: miRTarBase
Content: experimentally tested microRNA to target interactions; genes are those of the organism named

Repressed targets with strong evidence (14):
- Acsl1 (acyl-CoA synthetase long-chain family member 1): Immunocytochemistry, Luciferase reporter assay, qRT-PCR, Western blot (site 5'GCAGAGGGCACGGAACACUGCCU3'); PMID 26437572
- Bcl2 (BCL2, apoptosis regulator): Immunoblot, Luciferase reporter assay, qRT-PCR (site UCGAAUCAGCUAUUUACUGCCAA, UCGAAUCAGCUAUUUAGACGCAA); Immunohistochemistry, qRT-PCR, Western blot; PMID 28189560, 23416168
- Ccnd1 (cyclin D1): Luciferase reporter assay, qRT-PCR, Western blot; Immunohistochemistry, qRT-PCR, Western blot; PMID 26459758, 26385312
- Ccne2 (cyclin E2): Immunohistochemistry, qRT-PCR, Western blot; PMID 26385312
- E2f3 (E2F transcription factor 3): Western blot; PMID 19167416, 18942116
- Grm7 (glutamate metabotropic receptor 7): Western blot; PMID 18704095
- Met (MET proto-oncogene, receptor tyrosine kinase): Immunohistochemistry, qRT-PCR, Western blot; PMID 26385312
- Mgst1 (microsomal glutathione S-transferase 1): Immunohistochemistry, In situ hybridization, qRT-PCR, Western blot; PMID 21216258
- Mycn (MYCN proto-oncogene, bHLH transcription factor): Western blot; PMID 19167416
- Nampt (nicotinamide phosphoribosyltransferase): Luciferase reporter assay, qRT-PCR, Western blotting (site AGAATTA); PMID 33957971
- Notch1 (notch receptor 1): Luciferase reporter assay, Western blot (site AUUUUCCACAGAAACACUGCCU, ATTTTCCACAGAAACAGTCCGT); Western blot, Other, Luciferase reporter assay; PMID 27804997, 18942116
- Sirt1 (sirtuin 1): Immunohistochemistry, Luciferase reporter assay, qRT-PCR, Western blot; Western blot, Immunohistochemistry, Luciferase reporter assay, qRT-PCR, Other, Immunoblot; PMID 21216258, 22902550, 19167416, 26446137; Luciferase reporter assay, Western blot; PMID 28236278
- Sp1 (Sp1 transcription factor): Immunohistochemistry, Luciferase reporter assay, qRT-PCR, Western blot; PMID 21216258
- Tp53 (tumor protein p53): Immunohistochemistry, Next Generation Sequencing (NGS), qRT-PCR, Western blot; PMID 26385312
